Pathway figure: Metabolic pathway for itaconic acid production in P. kudriavzevii.ACO, acotinase; ICD: isocitrate dehydrogenase; At_Cad, cis-aconitate decarboxylase (cloned from A. terreus); Pk_MttA, mitochondrial tricarboxylate transporter
Paper: Metabolic engineering of an acid-tolerant yeast strain Pichia kudriavzevii for itaconic acid production. Wan Sun, et al. Metab Eng Commun. 2020 Jun;10:e00124. PMC7178482, F2

Caption: Metabolic pathway for itaconic acid production in P. kudriavzevii.ACO, acotinase; ICD: isocitrate dehydrogenase; At_Cad, cis-aconitate decarboxylase (cloned from A. terreus); Pk_MttA, mitochondrial tricarboxylate transporter. Note that the the transporter was specified with the name of the host to be differentiated with the one sourced from A. terreus.
